Organism: Homo sapiens
Source: CORUM
Cell line: HEK293 cells
Purification: coimmunoprecipitation
Reference: PMID 15141163

Subunits (3):
- KCNMA1 (potassium calcium-activated channel subfamily M alpha 1): Calcium-activated potassium channel subunit alpha-1
- AKAP5 (A-kinase anchoring protein 5): A-kinase anchor protein 5
- ADRB2 (adrenoceptor beta 2): Beta-2 adrenergic receptor

Complex: ADRB2-AKAP5-KCNMA1 complex
BKCa is preferentially regulated by beta2AR within the channel macromolecular complex. Only expression of all three components of the complex reconstituted full-beta2 agonist modulation of the channel. The ability of beta2AR to form a complex with BKCa, and concomitantly bind phosphorylation-modulatory components (AKAP79/150) enables specific and local regulation of BKCa channels and defines a signal transduction pathway governing cellular excitability in diverse tissues.
Synonyms: BKCA-beta2AR-AKAP79 signaling complex
Functions: monoatomic ion channel activity; monoatomic cation transport; smooth muscle contraction; G protein-coupled receptor signaling pathway; monoatomic cation transmembrane transporter activity; intracellular potassium ion homeostasis; response to stimulus; adrenergic receptor signaling pathway
